Hemoglobin switching: embryonic, fetal, and adult
Homo sapiens pathway, WikiPathways WP5605
Classified as: erythrocyte; erythroid lineage cell; proerythroblast; primitive erythroid progenitor

The human β-like globin gene cluster is shown together with the five DNase-hypersensitive sites of the locus control region (LCR) super-enhancer. The LCR regulates developmental expression by sequentially interacting with different globin genes during embryonic, fetal, and adult stages. A schematic of the transcription-factor complex that promotes LCR looping to the adult globin genes is also included. Genomic coordinates correspond to the GRCh38 assembly.

Inspired by figure 1 in Vasiloudis et al. 2025.

Interactions (the order is not curated; it follows the arrows of the diagram):
1. (LCR 1 (HBB-LCR), LCR 2 (HBB-LCR), LCR 3 (HBB-LCR), LCR 4 (HBB-LCR), LCR 5 (HBB-LCR)) -> HBE1
2. (LCR 1 (HBB-LCR), LCR 2 (HBB-LCR), LCR 3 (HBB-LCR), LCR 4 (HBB-LCR), LCR 5 (HBB-LCR)) -> HBG1
3. (LCR 1 (HBB-LCR), LCR 2 (HBB-LCR), LCR 3 (HBB-LCR), LCR 4 (HBB-LCR), LCR 5 (HBB-LCR)) -> HBG2
4. GATA1:TAL1:LMO2:LDB1 complex -> (LCR 1 (HBB-LCR), LCR 2 (HBB-LCR), LCR 3 (HBB-LCR), LCR 4 (HBB-LCR), LCR 5 (HBB-LCR))
5. GATA1:TAL1:LMO2:LDB1 complex <-> GATA1:TAL1:LMO2:LDB1 complex
6. GATA1:TAL1:LMO2:LDB1 complex -> HBB
7. GATA1:TAL1:LMO2:LDB1 complex -> HBD

Also drawn, without a connecting line: HBB; HBD; HBG1; HBG2; HBE1; LCR 1 (HBB-LCR); LCR 2 (HBB-LCR); LCR 3 (HBB-LCR); LCR 4 (HBB-LCR); LCR 5 (HBB-LCR)

Genes and proteins (13): HBB-LCR, HBE1, HBG2, HBG1, HBD, HBB, HBZ, HBA2, HBA1, GATA1, TAL1, LMO2, LDB1

Diagram labels: Embryonic: 1-3 months after conception; Hb Gower-1; Hb Gower-2; Hb Portland; Fetal: 3-9 months after conception; HbF; Adult: After birth; HbA (major); HbA2 (minor); HbF (residual)
References:
- Vasiloudis NI et al. (2025) Epigenetic Regulation of Erythropoiesis: From Developmental Programs to Therapeutic Targets. Int J Mol Sci. PMID 40650116